Organism: Homo sapiens
Source: miRTarBase
Content: experimentally tested microRNA to target interactions; genes are those of the organism named

Weak evidence from HITS-CLIP, PMID 19536157 (1):
- TOM1 (target of myb1 membrane trafficking protein)

Weak evidence from HITS-CLIP, PMID 23313552 (1):
MIER3

Weak evidence from HITS-CLIP, PMID 23824327 (3):
BHMT2, PKHD1, TTC28

Weak evidence from HITS-CLIP, PMID 24906430 (1):
- EP300 (EP300 lysine acetyltransferase)

Weak evidence from HITS-CLIP, PMID 28735896 (1):
SLC66A2

Weak evidence from PAR-CLIP, PMID 20371350 (4):
KDM6B, RPP25, SCN2B, VPS37D

Weak evidence from PAR-CLIP, PMID 21572407 (3):
- HMGA2 (high mobility group AT-hook 2)
- FYRD1 (FYRN and FYRC domains INO80 complex interactor 1)
- TJAP1 (tight junction associated protein 1)

Weak evidence from PAR-CLIP, PMID 22012620 (3):
- UBE2N (ubiquitin conjugating enzyme E2 N)
- PHB2 (prohibitin 2)
- OIP5 (Opa interacting protein 5)

Weak evidence from PAR-CLIP, PMID 22291592 (3):
DYRK1B, MATCAP2, PADI1

Weak evidence from PAR-CLIP, PMID 23446348 (3):
EMP1, IP6K1, UBXN2A

Weak evidence from PAR-CLIP, PMID 23592263 (45):
- BTBD3 (BTB domain containing 3)
- TBC1D28 (TBC1 domain family member 28)
- IPPK (inositol-pentakisphosphate 2-kinase)
- MATCAP1 (microtubule associated tyrosine carboxypeptidase 1)
- THEM6 (thioesterase superfamily member 6)
- RAB15 (RAB15, member RAS oncogene family)
- SUMO1 (small ubiquitin like modifier 1)
- TNFAIP1 (TNF alpha induced protein 1)
- PHYHIP (phytanoyl-CoA 2-hydroxylase interacting protein)
- SUV39H1 (SUV39H1 histone lysine methyltransferase)
- SLC19A3 (solute carrier family 19 member 3)
- SLC4A2 (solute carrier family 4 member 2)
- TRIM28 (tripartite motif containing 28)
- UNK (unk zinc finger)
- FSTL4 (follistatin like 4)
- PFKFB2 (6-phosphofructo-2-kinase/fructose-2,6-biphosphatase 2)
- MRE11 (MRE11 double strand break repair nuclease)
- GPAT4 (glycerol-3-phosphate acyltransferase 4)
- DAZAP2 (DAZ associated protein 2)
- COPZ1 (coat protein complex I subunit zeta 1)
- GNB2 (G protein subunit beta 2)
- RUSF1 (RUS family member 1)
- PLA2G2C (phospholipase A2 group IIC)
- EIF5AL1 (eukaryotic translation initiation factor 5A like 1)
- LRP3 (LDL receptor related protein 3)
- EFNA3 (ephrin A3)
- UBTF (upstream binding transcription factor)
- LAMC1 (laminin subunit gamma 1)
- PKM (pyruvate kinase M1/2)
- DDI2 (DDI proteasomal shuttling factor 2)
- PTPRF (protein tyrosine phosphatase receptor type F)
- MKNK2 (MAPK interacting serine/threonine kinase 2)
- POLD3 (DNA polymerase delta 3, accessory subunit)
- RPS6KA4 (ribosomal protein S6 kinase A4)
- SLC38A2 (solute carrier family 38 member 2)
- CCNY (cyclin Y)
- RGP1 (RGP1 partner of RAB6A GEF complex)
- MYH11 (myosin heavy chain 11)
- TP53 (tumor protein p53)
- SIX3 (SIX homeobox 3)
- QSOX2 (quiescin sulfhydryl oxidase 2)
- TM9SF3 (transmembrane 9 superfamily member 3)
- LDB1 (LIM domain binding 1)
- IDS (iduronate 2-sulfatase)
- ICOSLG (inducible T cell costimulator ligand)

Weak evidence from PAR-CLIP, PMID 24398324 (1):
HSPB8

Weak evidence from PAR-CLIP, PMID 26701625 (26):
- ARRB2 (arrestin beta 2)
- ATPAF1 (ATP synthase mitochondrial F1 complex assembly factor 1)
- BCL9L (BCL9 like)
- CARM1 (coactivator associated arginine methyltransferase 1)
- CDS2 (CDP-diacylglycerol synthase 2)
- CLDN4 (claudin 4)
- ECE1 (endothelin converting enzyme 1)
- EIF5A (eukaryotic translation initiation factor 5A)
- ESYT1 (extended synaptotagmin 1)
- IBA57 (iron-sulfur cluster assembly factor IBA57)
- ING4 (inhibitor of growth family member 4)
- LMNB2 (lamin B2)
- MAP1S (microtubule associated protein 1S)
- MAP2K3 (mitogen-activated protein kinase kinase 3)
- MIDN (midnolin)
- NIPA2 (NIPA magnesium transporter 2)
- NPTXR (neuronal pentraxin receptor)
- PHLDA3 (pleckstrin homology like domain family A member 3)
- SBF1 (SET binding factor 1)
- SELENON (selenoprotein N)
- SH3GL1 (SH3 domain containing GRB2 like 1, endophilin A2)
- SMOX (spermine oxidase)
- SNCG (synuclein gamma)
- UBE2Z (ubiquitin conjugating enzyme E2 Z)
- ZC3H7B (zinc finger CCCH-type containing 7B)
- ZNF516 (zinc finger protein 516)

Weak evidence from PAR-CLIP, PMID 27292025 (4):
IGSF8 MINK1 MSC SESN1

microRNA: hsa-miR-1296-3p
